Text mining of the figure suggests these Mus musculus genes: ras, Mtor, tor

Caption: Overview of the Protein-metabolite interactions connecting metabolism and signal transduction pathways in different species. The central carbon metabolism influences the activity of Ras/PKA and SNF1/AMPK/SnRK1 pathways, but also the mitochondrial retrograde response, in yeast, mammals and plants (shown respectively in yellow, red and green). The availability of specific amino acids controls the activity of TOR pathway both in yeast and in mammals, while in plants its activity is influenced by mitochondrial respirations.
Paper: The Regulatory Role of Key Metabolites in the Control of Cell Signaling. Riccardo Milanesi, et al. Biomolecules. 2020 Jun;10(6):862. PMC7356591, F6
Pathway figure: Protein-metabolite interactions connecting metabolism and signal transduction pathways in different species
